Regulon: QorR regulon
Organism: Escherichia coli str. K-12 substr. MG1655
Source: RegPrecise 3
Regulator type: Transcription factor
Regulation mode: repressor
Size: 2 genes in 2 operons
Method: comparative genomics reconstruction; positions are relative to the first gene's start codon
Biological process: Energy metabolism
Regulator family: HxlR
Regulog: QorR - Enterobacteriales

Regulated operons:
- qorB. Site: GTACTTACTAAAAGTAAGTTT at -67 (score 6.6). Genes: qorB (b4211): Quinone oxidoreductase 2, NAD(P)H dependent (EC 1.6.5.2).
- qorR. Site: AAACTTACTTTTAGTAAGTAC at -42 (score 6.6). Genes: qorR (b4212): Redox-sensing transcriptional regulator QorR, HxlR family.
